ModelSEED biochemistry: compounds

a Cgs-linked beta-1,2-glucan (cpd48986): formula C42H71O36R, charge 0; SMILES *O[C@H]1[C@H](O[C@H]2[C@H](O[C@H]3[C@H](O[C@H]4[C@H](O[C@H]5[C@H](O[C@H]6[C@H](O[C@@H]7[C@@H](O)[C@H](O)[C@@H](CO)O[C@H]7O)O[C@H](CO)[C@@H](O)[C@@H]6O)O[C@H](CO)[C@@H](O)[C@@H]5O)O[C@H](CO)[C@@H](O)[C@@H]4O)O[C@H](CO)[C@@H](O)[C@@H]3O)O[C@H](CO)[C@@H](O)[C@@H]2O)O[C@H](CO)[C@@H](O)[C@@H]1O; MetaCyc a-Cgs-linked-beta-12-glucan; reaction: UDP-glucose + a Cgs-linked beta-1,2-glucan <=> UDP + a cyclic beta-1,2-glucan (rxn57383)
a DNA-3'-deoxyribose-5-phosphate (cpd48987): formula C10H16O12P2R2, charge -2; SMILES *OP(=O)([O-])OC[C@H]1O[C@@H](*)C[C@@H]1OP(=O)([O-])OC[C@H]1OC(O)C[C@@H]1O; MetaCyc a-DNA-3-deoxyribose-5-phosphate; reaction: H2O + a DNA-3'-deoxyribose-5-phosphate <=> H+ + 3-Hydroxy-Terminated-DNAs + DEOXY-RIBOSE-5P (rxn60555)
a DNA methyl phosphotriester (cpd48988): formula C11H17O14P3R4, charge -2; SMILES *OP(=O)([O-])OC[C@H]1O[C@@H](*)C[C@@H]1OP(=O)(OC)OC[C@H]1O[C@@H](*)C[C@@H]1OP(=O)([O-])O*; MetaCyc a-DNA-methyl-phosphotriester; reaction: PROT-CYS + a DNA methyl phosphotriester <=> H+ + DNA-N + Protein-S-methyl-L-cysteine (rxn57979)
a [DNA]-nucleotide-3'-phosphoglycolaldehyde (cpd48989): formula C7H10O10P2R2, charge -2; SMILES *OP(=O)([O-])OC[C@H]1O[C@@H](*)C[C@@H]1OP(=O)([O-])OCC=O; MetaCyc a-DNA-nucleotide-3-phosphoglycolaldehyde; reaction: H2O + a [DNA]-nucleotide-3'-phosphoglycolaldehyde <=> H+ + 3-Hydroxy-Terminated-DNAs + glycolaldehyde phosphate (rxn59791)
a [DNA]-nucleotide-3'-phosphoglycolate (cpd48990): formula C7H9O11P2R2, charge -3; SMILES *OP(=O)([O-])OC[C@H]1O[C@@H](*)C[C@@H]1OP(=O)([O-])OCC(=O)[O-]; MetaCyc a-DNA-nucleotide-3-phosphoglycolate; reaction: H2O + a [DNA]-nucleotide-3'-phosphoglycolate <=> H+ + 2-Phosphoglycolate + 3-Hydroxy-Terminated-DNAs (rxn59728)
a purine base lesion in DNA (cpd48992): MetaCyc a-purine-base-lesion-in-DNA; reaction: H2O + a purine base lesion in DNA <=> 5-Phospho-terminated-DNAs + 4-keto-2-pentenal + 3-Prime-Phosphate-Terminated-DNAs + Modified-Bases (rxn60413)
a single stranded DNA with ring-opened apurinic/apyrimidinic site (cpd48997): formula C15H22O20P4R4, charge -4; SMILES *OP(=O)([O-])OC[C@H]1O[C@@H](*)C[C@@H]1OP(=O)([O-])OC[C@@H](O)[C@H](CC=O)OP(=O)([O-])OC[C@H]1O[C@@H](*)C[C@@H]1OP(=O)([O-])O*; MetaCyc a-single-stranded-DNA-with-ring-opened-a; reaction: N-terminal-L-cysteine + a single stranded DNA with ring-opened apurinic/apyrimidinic site <=> H2O + H+ + a single stranded DNA-YedK thiazolidine linkage (rxn60174)
a type II secretion system substrate (cpd48999): MetaCyc a-type-II-secretion-system-substrate
a uracil in DNA (I) (cpd49001): formula C19H24N2O21P4R4, charge -4; SMILES *OP(=O)([O-])OC[C@H]1O[C@@H](*)C[C@@H]1OP(=O)([O-])OC[C@H]1O[C@@H](n2ccc(=O)[nH]c2=O)C[C@@H]1OP(=O)([O-])OC[C@H]1O[C@@H](*)C[C@@H]1OP(=O)([O-])O*; MetaCyc a-uracil-in-DNA-I; reaction: H2O + a uracil in DNA (I) <=> H+ + Uracil + 3-terminal-unsaturated-sugars + 5-Phospho-terminated-DNAs (rxn59648)
an alpha-deoxyadenosine in DNA (cpd49002): formula C20H25N5O19P4R4, charge -4; SMILES *OP(=O)([O-])OC[C@H]1O[C@@H](*)C[C@@H]1OP(=O)([O-])OC[C@H]1O[C@@H](n2cnc3c(N)ncnc32)C[C@@H]1OP(=O)([O-])OC[C@H]1O[C@@H](*)C[C@@H]1OP(=O)([O-])O*; MetaCyc an-alpha-deoxyadenosine-in-DNA; reaction: H2O + an alpha-deoxyadenosine in DNA <=> H+ + 3-Hydroxy-Terminated-DNAs + a 5'-alpha-deoxyadenosine-5-phosphate-[DNA] (rxn59637)
a [C-phycoerythrin beta-subunit]-Cys48/Cys59-phycoerythrobilin (cpd49008): formula C39H47N6O8R3S2, charge -1; SMILES *N[C@H]1CSC(C)C2=C(C)C(=O)N[C@H]2CC2=NC(=Cc3[nH]c(c(C)c3CCC(=O)[O-])C[C@H]3NC(=O)C(=C3C)C(C)SC[C@@H](C(*)=O)[NH2+]*C1=O)C(CCC(=O)[O-])=C2C; MetaCyc beta-C-phycoerythrins-PEB-48-59; reaction: a [C-phycoerythrin beta-subunit]-Cys48/Cys59-phycoerythrobilin <=> L-Cysteine-Desulfurases + (2R,3E)-phycoerythrobilin (rxn57580)
a 5'-(N7-methyl'-(5'-triphosphoguanosine)-AACA-[mRNA] (cpd49015): formula C51H61N23O38P7R, charge -6; SMILES *P(=O)([O-])O[C@H]1[C@@H](O)[C@H](n2cnc3c(N)ncnc32)O[C@@H]1COP(=O)([O-])O[C@H]1[C@@H](O)[C@H](n2ccc(N)nc2=O)O[C@@H]1COP(=O)([O-])O[C@H]1[C@@H](O)[C@H](n2cnc3c(N)ncnc32)O[C@@H]1COP(=O)([O-])O[C@H]1[C@@H](OC)[C@H](n2cnc3c(N)ncnc32)O[C@@H]1COP(=O)([O-])OP(=O)([O-])OP(=O)([O-])OC[C@H]1O[C@@H](n2c[n+](C)c3c(=O)[nH]c(N)nc32)[C@H](O)[C@@H]1O; synonyms m7G(5')-ppp-AACA-[mRNA]; m7G(5')ppAACA-mRNA; m7G5'ppp5'AACA-[mRNA]; MetaCyc m7G5-pppAmACA-mRNAs; reaction: 2 S-Adenosyl-L-methionine + a 5'-(5'-triphosphoguanosine)-AACA-[mRNA] <=> 2 S-Adenosyl-homocysteine + H+ + a 5'-(N7-methyl'-(5'-triphosphoguanosine)-AACA-[mRNA] (rxn58341)
an ssDNA with an apurinic/apyrimidinic site (cpd49019): formula C15H22O20P4R4, charge -4; SMILES *OP(=O)([O-])OC[C@H]1O[C@@H](*)C[C@@H]1OP(=O)([O-])OC[C@H]1O[C@@H](O)C[C@@H]1OP(=O)([O-])OC[C@H]1O[C@@H](*)C[C@@H]1OP(=O)([O-])O*; MetaCyc ssDNA-Apurinic-Apyrimidinic-Site; reaction: H2O + an ssDNA with an apurinic/apyrimidinic site <=> 5-phosphooligonucleotides (rxn57858)